Organism: Homo sapiens

Complexes listed under this subunit:
[this subunit] x2 [PDB; PDB:6y9a, PDB:6y92, PDB:6y90, PDB:8vgo, PDB:8vgn, PDB:6vja, PDB:6y97]

Subunit: MS4A1